Reaction: Lycopene = Delta-Carotene
Not balanced or not checked.
Compounds:
- Lycopene (MNXM736242; biggM:lycop)
- Delta-Carotene (MNXM737156; biggM:dcaro)

The same reaction in each source database:
- BiGG: Delta-Carotene = Lycopene

Names: Lycopene cyclase (delta-carotene producing); lycopene epsilon-cyclase
EC numbers: 5.5.1.18 (lycopene epsilon-cyclase)
Source identifiers: BiGG LCYD
MetaNetX MNXR145421
